CDK11A: innate immunity interactions
Curated in InnateDB. Organism: Homo sapiens.

- CDK11A physically associates with CCNL1 (physical association). anti tag coimmunoprecipitation, epithelial cell, embryonic kidney cell line, PMID 22988298